The ATP-binding Cassette (ABC) Superfamily (TC 3.A.1) (part 20 of 20)
============================================================

Transporter Classification Database family. Class 3: Primary Active Transporters; subclass 3.A: P-P-bond-hydrolysis-driven transporters. Superfamily: AAA-ATPase Superfamily. 1075 transport systems.

3.A.1.209.2  The lysosomal ABC B9 (TAPL) polypeptide transporter with broad length specificity and preference for positively charged peptides (Zhao et al., 2008) (takes up peptides into lysosomes of dendritic cells and macrophages; induced during differentiation from monocytes (Demirel et al., 2007).
Example: TAPL of Homo sapiens (Q9NP78)
Substrates: peptide, paclitaxel, docetaxel anhydrous, taxane, anthracycline
Protein: ABCB9 (Q9NP78) - ABC-type oligopeptide transporter ABCB9 - Homo sapiens (Human) - 9 TMS - Lysosome membrane / Multi-pass membrane protein
PMIDs: 11011155, 10748049, 13679046, 15491607, 10819331, 16541075, 15489334, 15577206, 15302935, 15863492, 17977821, 17897319, 18952056, 18175933, 18434309, 20377823, 21212514, 11829140
Pfam: PF00664, PF00005

3.A.1.209.3  Haf-4/Haf-9 heterodimeric half transporter of 787 aas and 815 aas, respectively. Probably tranports antigenic peptides. Both proteins localize to the membrane of nonacidic, lysosome-associated, membrane protein homologue (LMP-1)-positive intestinal granules from larval to adult stages. Mutants of haf-4 and haf-9 exhibited granular defects in late larval and young adult intestinal cells, associated with decreased brood size, prolonged defecation cycle, and slow growth (Kawai et al. 2009). Thus they may mediate intestinal granular formation. HAF-4-HAF-9 heterodimer formation is required for their stabilization (Tanji et al. 2013). The HAF-4- and HAF-9-localizing organelles are distinct intestinal organelles associated with the endocytic pathway (Tanji et al. 2016; Tanji et al. 2017).
Example: Haf-4/Haf-9 of Caenorhabditis elegans 3.A.1.210: The Heavy Metal Transporter (HMT) Family (ABCB)
Proteins: haf-4 (Q9TZD9) - HAlF transporter (PGP related) - Caenorhabditis elegans - 9 TMS; haf-9 (O44897) - HAlF transporter (PGP related) - Caenorhabditis elegans - 9 TMS

3.A.1.209.4  The human ABCB5 exists in two forms (812 aas and 1257 aas). The latter full length protein confers resistance to taxanes and anthracyclines (Kawanobe et al., 2012). Resistance and transport were demonstrated for paclitaxel and docetaxel as well. It is present in a number of stem cells that acts as a regulator of cellular differentiation. It is able to mediate efflux from cells of the rhodamine dye and of the therapeutic drug doxorubicin (Frank et al. 2005; Huang et al. 2004). It is specifically present in limbal stem cells, where it plays a key role in corneal development and repair (Frank et al. 2003).
Example: 3.A.1.210: The Heavy Metal Transporter (HMT) Family (ABCB) [Eukaryota, Opisthokonta, ABCB5 of Homo sapiens]
Substrates: rhodamine 6G, docetaxel trihydrate, paclitaxel, doxorubicin, taxane, anthracycline antibiotic

3.A.1.209.5  Peptide efflux pump, MDR3 or ABCB3, of 833 aas and possibly 10 TMSs in a 1 + 1 + 8 TMS arrangement (Wunderlich 2022).
Example: Eukaryota Apicomplexa MDR3 of Plasmodium falciparum 3.A.1.210: The Heavy Metal Transporter (HMT) Family (ABCB)
Substrates: peptide
Protein: ABCB3 (Q8IHR3) - ABC transporter B family member 3, putative - Plasmodium falciparum (isolate 3D7) - 8 TMS

Subfamily 3.A.1.210: The Heavy Metal Transporter (HMT) Family (ABCB)

3.A.1.210.1  The putative mitochondrial iron transporter, ATM1 (possibly specific for iron-sulfur clusters)Yeast; animals, protozoa bacteriaATM1 of Saccharomyces cerevisiae
Substrates: iron(2+)
Protein: ATM1 (P40416) - Iron-sulfur clusters transporter ATM1, mitochondrial - Saccharomyces cerevisiae (strain ATCC 204508 / S288c) (Baker's yeast) - 5 TMS - Mitochondrion inner membrane / Multi-pass membrane protein
Structures: 4MYC, 4MYH
PMIDs: 7828591, 9428742, 9169872, 10406803, 14562106, 15225610
Pfam: PF00664, PF00005

3.A.1.210.2  The vacuolar heavy metal tolerance protein precursor, HMT1 (transports phytochelins and Cd2+·phytochelin complexes) (Prévéral et al., 2009).
Example: HMT1 of Schizosaccharomyces pombe [Yeast; animals, protozoa bacteria]
Substrates: phytochelatin, phytochelatin
Protein: hmt1 (Q02592) - Heavy metal tolerance protein - Schizosaccharomyces pombe (strain 972 / ATCC 24843) (Fission yeast) - 10 TMS - Vacuole membrane / Multi-pass membrane protein
PMIDs: 1396551, 11859360
Pfam: PF00664, PF00005

3.A.1.210.3  The ABC transporter homologueYeast; animals, protozoa bacteriaABC transporter homologue in Rickettsia prowazekii
Protein: Q9ZDW0 - RP205 - Rickettsia prowazekii - 8 TMS - Vacuole membrane / Multi-pass membrane protein
PMIDs: 9823893
Pfam: PF00664, PF00005

3.A.1.210.4  ABC7 iron transporter (X-linked sideroblastis anemia protein) (also called ABCB7)Yeast; animals, protozoa bacteriaABC7 iron transporter of Homo sapiens
Substrates: iron(2+)
Protein: ABCB7 (O75027) - Iron-sulfur clusters transporter ABCB7, mitochondrial - Homo sapiens (Human) - 5 TMS - Mitochondrion inner membrane / Multi-pass membrane protein
OMIM: 300135, 301310
PMIDs: 9621516, 10196363, 11050011, 9653160, 15772651, 15489334, 9883897, 19608861, 11843825
Pfam: PF00664, PF00005

3.A.1.210.5  Multidrug resistance homologues, Pfmdr2, proteinYeast; animals, protozoa bacteriaPfmdr2 protein of Plasmodium falciparum
Substrates: cadmium(2+), drug
Protein: Q25693 - Pfmdr2 - Plasmodium falciparum - 9 TMS - Mitochondrion inner membrane / Multi-pass membrane protein
PMIDs: 7914495
Pfam: PF00664, PF00005

3.A.1.210.6  Mitochondrial outer membrane anionic porphyrin uptake half ABC transporter, ABCB6 (expressed in many mammalian tissues including fetal liver) in response to intracellular porphyrin; porphyrin uptake activates de novo porphyrin (haem) biosynthesis (Krishnamurthy et al., 2006). AnimalsABCB6 of Homo sapiens (Q9NP58; 842 aas)
Substrates: porphyrin
Protein: ABCB6 (Q9NP58) - ATP-binding cassette sub-family B member 6 - Homo sapiens (Human) - 10 TMS - Mitochondrion outer membrane / Multi-pass membrane protein
Structures: 3NH6, 3NH9, 3NHA, 3NHB
OMIM: 605452
PMIDs: 10837493, 11955620, 14702039, 15489334, 17006453, 16791740, 16959974
Pfam: PF00664, PF00005

3.A.1.210.7  The heavy metal tolerance protein, CeHMT-1 (exports phytochelatin (γ(Glu-Cys)n)-Cd2+ complexes) (Vatamaniuk et al., 2005)AnimalsCeHMT-1 of Caenorhabditis elegans (AAM33380)
Substrates: phytochelatin
Protein: Q9XUJ1 - Hypothetical protein hmt-1 (Heavy metal tolerance factor 1) - Caenorhabditis elegans - 10 TMS - Cell inner membrane / Multi-pass membrane protein
PMIDs: 9851916, 15840570
Pfam: PF00664, PF00005

3.A.1.210.8  Mitochondrial ABC transporter, ATM3 involved in iron homeostasis. There are three isoforms ATM1, ATM2 and ATM3 (Chen et al., 2007). ATM3 can replace the yeast iron/sulfur cluster exporter better than ATM1 or ATM2. It is most similar to the human and yeast homologues, TC# 3.A.1.210.4 and 3.A.1.210.1, 51% and 47% identical, respectively.PlantsATM3 of Arabidopsis thaliana (Q9LVM1)
Substrates: iron(2+), metal cation, glutathionate(1-), precursor Z hydrate
Protein: ABCB25 (Q9LVM1) - ABC transporter B family member 25, mitochondrial - Arabidopsis thaliana (Mouse-ear cress) - 7 TMS - Mitochondrion inner membrane / Multi-pass membrane protein
PMIDs: 11158531, 17517886, 10718197, 14593172, 11346655, 11855639, 15276431, 14671022, 16618929, 16461380, 18299247
Pfam: PF00664, PF00005

3.A.1.210.9  The Ni2+/Co2+ exporter AtmA (Mikolay and Nies, 2009).
Example: AmA of Cuperiavidus metallidurans (Q1LRE9). [Bacteria]
Substrates: cobalt(2+), nickel(2+)
Protein: Q1LRE9 - ABC transporter-related protein - Ralstonia metallidurans (strain CH34 / ATCC 43123 / DSM 2839) - 7 TMS - Membrane / Multi-pass membrane protein
Pfam: PF00664, PF00005

3.A.1.210.10  Mitochondrial ABC iron/sulfur complex transporter, AbcB12 of 542 aas.
Example: Eukaryota Intramacronucleata AbcB12 (M-C) of Tetrahymena thermophila
Substrates: pyrite
Protein: TTHERM_00684430 (I7MMI0) - ABC transporter family protein - Tetrahymena thermophila (strain SB210) - 1 TMS

3.A.1.210.11  Inner membrane miltochondrial homodimeric Atm1 of 608 aas and 6 TMSs per subunit. The structure has been solved to 2.4 Å resolution (Lee et al. 2014). Required for the formation of cytosolic iron-sulfur cluster-containing proteins (Lill et al. 2012); but see also, 3.A.210.15.
Example: Bacteria Proteobacteria Atm1 of Novosphingobium aromaticivorans
Protein: atm1 (Q2G506) - ATM1-type heavy metal exporter - Novosphingobium aromaticivorans (strain ATCC 700278 / DSM 12444 / CCUG 56034 / CIP 105152 / NBRC 16084 / F199) - 6 TMS
Structures: 4MRN, 4MRP, 4MRR, 4MRS, 4MRV, 6PAM, 6PAN, 6PAO, 6PAQ, 6PAR, 6VQT, 6VQU

3.A.1.210.12  ABCB3 of 704 aas and 6 TMSs. Essential for the biosynthesis of heme in mitochondria, and of iron-sulfur centers (ISC) in the cytoplasm. The protein is an ABC half-transporter that has an N-terminal extension required to target LmABCB3 to the mitochondrion. Martínez-García et al. 2016 showed that LmABCB3 interacts with porphyrins and is required for the mitochondrial synthesis of heme from a host precursor. It complements the severe growth defect in yeast lacking ATM1, an orthologue of human ABCB7, involved in exporting from mitochondria a gluthatione-containing compound required for the generation of cytosolic ISC. Docking analyzes using trypanothione, the main thiol in the parasite, showed how both, LmABCB3 and yeast ATM1, contain a similar thiol-binding pocket. LmABCB3 is an essential gene as dominant negative inhibition of LmABCB3 is lethal for the parasite. The abrogation of only one allele of the gene did not impede promastigote growth in axenic culture but prevented the replication of intracellular amastigotes and the virulence of the parasites in a mouse model of cutaneous leishmaniasis.
Example: Eukaryota Kinetoplastida ABCB3 of Leishmania major
Substrates: glutathione
Protein: ABCB3 (Q4Q4W3) - Putative ATP-binding cassette protein subfamily B,member 3 - Leishmania major - 6 TMS

3.A.1.210.13  ABCB6 of 585 aas and about 6 TMSs with an M-C domain order.
Example: Eukaryota Fungi AbcB6 of Enterocytozoon hepatopenaei
Protein: OQS53675.1 - Abcb6 - Enterocytozoon hepatopenaei - 4 TMS

3.A.1.210.14  ABCB25 of 728 aas and a domain order of MC. Transports glutathione poly sulfides (Lefèvre and Boutry 2018).
Example: Eukaryota Viridiplantae ABCB25 of Arabidopsis thaliana 3.A.1.211: The Cholesterol/Phospholipid/Retinal (CPR) Flippase Family (ABCA)

3.A.1.210.15  ABC exporter, ABCB7; PexA; Atm1, of 612 aas and 6 N-terminal TMSs with an ATPase domain C-terminal (M-C), probably specific for polysulfides, being exported from the cytooplasm to the periplasm. I is 47% identical to PexA (ABCB7) of humans (Riedel et al. 2019).
Example: Bacteria Proteobacteria ABCB7 of Rhodobacter capsulatus 3.A.1.211: The Cholesterol/Phospholipid/Retinal (CPR) Flippase Family (ABCA)
Substrates: poly(sulfide) macromolecule
Protein: RCAP_RS11395 (D5AL45) - Heme ABC transporter, ATP-binding/permease protein - Rhodobacter capsulatus (strain ATCC BAA-309 / NBRC 16581 / SB1003) - 6 TMS

3.A.1.210.16  ABC transporter permease (residues 1 - 290) with ATP-binding protein (residues 291 - 583) of 583 aas and 6 N-terminal TMSs in a 2 + 2 + 2 TMS arrangement.
Example: Bacteria Pseudomonadota ABC transmembrane transporter of an endosymbiont of Acanthamoeba
Protein: WP_038540363 - WP_038540363.1 ABC transporter ATP-binding protein/permease - endosymbiont of Acanthamoeba sp. UWC8 - 5 TMS

3.A.1.210.17  ABC transporter permease (residues 1 - 310) with ATP-binding protein (residues 311 - 593) of 593 aas and 6 N-terminal TMSs in a 2 + 2 + 2 TMS arrangement.
Example: Bacteria Pseudomonadota ABC transporter of an endosymbiont of Acanthamoeba sp. UWC8
Protein: WP_038539525.1 - ABC transporter ATP-binding protein/permease - endosymbiont of Acanthamoeba sp. UWC8 - 7 TMS

3.A.1.210.18  ABCB6 or MDR6 glutathione sulfide exporter of 1049 aas and 6 or 7 TMSs (Wunderlich 2022).
Example: Eukaryota Apicomplexa MDR6 of Plasmodium falciparum 3.A.1.211: The Cholesterol/Phospholipid/Retinal (CPR) Flippase Family (ABCA)
Substrates: glutathione disulfide
Protein: XP_001350233.1 - ABC transporter B family member 6, putative - Plasmodium falciparum 3D7 - 6 TMS

Subfamily 3.A.1.211: The Cholesterol/Phospholipid/Retinal (CPR) Flippase Family (ABCA)

3.A.1.211.1  The cholesterol/phospholipid flippase, ABC1 (called ABCA1 in humans; Tangier disease proteins; 2261 aas; sp: O95477). An amphipathic helical region of the N-terminal barrel of the phospholipid transfer protein (PLTP) is critical for ABCA1-dependent cholesterol efflux (Oram et al., 2008). PLTP helix 144-163 removes lipid domains formed by ABCA1, stabilizing ABCA1, interacting with phospholipids, and promoting phospholipid transfer by direct interactions with ABCA1. May transport sphingosine-1-phosphate (Kobayashi et al., 2009). May protect from cardiovascular disease and diabetes (Tang and Oram, 2009).
Example: ABC1 of Mus musculus [Animals and plants]
Substrates: sphingosine 1-phosphate, phospholipid, all-trans-retinal, all-trans-retinyl palmitate, all-trans-retinol, cholesterol, lutein
Protein: Abca1 (P41233) - Phospholipid-transporting ATPase ABCA1 - Mus musculus (Mouse) - 15 TMS - Membrane / Multi-pass membrane protein
PMIDs: 8088782, 11352567, 12032171, 12777468, 17205124, 17242355, 19349973
Pfam: PF00005

3.A.1.211.2  The retinal-specific ABC transporter (RIM protein, ABCR or ABCA4) (Stargardt's disease protein, involved in retinal/macular degeneration) in the rod outer segment. May flip retinal, or more likely, N-retinylidene-phosphatidylethanolamine, a product generated from the photobleaching of rhodopsin, from the lumen to the cytoplasmic side of disc membranes following the photobleaching of rhodopsin, insuring that retinoids do not accumulate in disc membranes (Molday, 2007; Molday et al. 2009)
Example: RIM protein (ABCR) of Homo sapiens [Animals]
Substrates: phosphatidylethanolamine, all-trans-retinal, retinoid
Protein: ABCA4 (P78363) - Retinal-specific phospholipid-transporting ATPase ABCA4 - Homo sapiens (Human) - 15 TMS - Membrane / Multi-pass membrane protein
OMIM: 153800, 248200, 601691, 601718, 604116
PMIDs: 9054934, 9202155, 9503029, 9490294, 10075733, 9466990, 9295268, 9781034, 9973280, 10090887, 10612508, 10206579, 10880298, 10958763, 10958761, 10746567, 10634594, 10711710, 11017087, 11594993, 11384574, 11346402, 11379881, 11385708, 11328725, 11527935, 12111378, 16959974
Pfam: PF00005

3.A.1.211.3  Multidrug resistance pump, ABCA2 (ABC2)AnimalsABCA2 of Homo sapiens
Substrates: cholesterol, lipid
Protein: ABCA2 (Q9BZC7) - ATP-binding cassette sub-family A member 2 - Homo sapiens (Human) - 14 TMS - Membrane / Multi-pass membrane protein
OMIM: 600047
PMIDs: 11178988, 15164053, 10470851, 12168954, 17081983, 18669648
Pfam: PF00005

3.A.1.211.4  The aced cell death 7 (ced-7) protein (translocates molecules that mediate adhesion between dying and engulfing embryonic cells during programmed death). AnimalsCed-7 of Caenorhabditis elegans (P34358)
Substrates: molecule
Protein: ced-7 (P34358) - ABC transporter ced-7 - Caenorhabditis elegans - 13 TMS - Membrane / Multi-pass membrane protein
PMIDs: 9635425, 7906398, 9851916, 17761667
Pfam: PF00005

3.A.1.211.5  The surfactant-secreting porter, ABCA3 (exports lipids and proteins into lamellar bodies). Fatal surfactant deficiency (FSD) can result from mutations in ABCA3, causing abnormal intracellular localization (type I) or decreased ATP hydrolysis (type II). ABCA3 is found in lamellar bodies of lung alveolar type II cells where it probably secretes surfactants (mixture of lipids; e.g., PC) and proteins (e.g., surfactant proteins A, B, C and D) stored in lamellar bodies and exocytosed (Matsumura et al., 2006). ABCA3 plays an essential role in pulmonary surfactant lipid metabolism and lamellar body biogenesis, probably by transporting these lipids as substrates (Ban et al., 2007). Cheong et al., 2007 have shown that ABCA3 is critical for lamellar body biogenesis in mice. They suggest it functions in surfactant-protein B processing and lung development late in gestation.
Example: ABCA3 of Homo sapiens (Q99758) [Animals]
Substrates: 1,2-diacyl-sn-glycero-3-phosphocholine(1+), protein polypeptide chain, lipid, surfactant
Protein: ABCA3 (Q99758) - Phospholipid-transporting ATPase ABCA3 - Homo sapiens (Human) - 12 TMS - Membrane / Multi-pass membrane protein
OMIM: 601615, 610921
PMIDs: 8706931, 9027511, 11718719, 15489334, 18083107, 15044640, 16959974
Pfam: PF00005

3.A.1.211.6  Xenobiotic transporter, ABCA8 (transports estradiol-β-glucuronide, taurocholate, LTC4, para-amino-hippurate and ochratoxin-A (Tsuruoka et al., 2002) Animals ABCA8 of Homo sapiens (O94911)
Substrates: p-aminohippuric acid, ochratoxin A, taurocholic acid, leukotriene C4
Protein: ABCA8 (O94911) - ABC-type organic anion transporter ABCA8 - Homo sapiens (Human) - 15 TMS - Cell membrane / Multi-pass membrane protein
OMIM: 612505
PMIDs: 10048485, 15489334, 12379217, 19159218, 12111378
Pfam: PF00005

3.A.1.211.7  Half sized ABCA exporter, AbcAAmoebaAbcA of Dictyostelium discoideum M-C 655 aas; (Q94479)
Protein: abcA1 (Q8T5Z7) - ABC transporter A family member 1 - Dictyostelium discoideum (Social amoeba) - 7 TMS - Membrane / Multi-pass membrane protein
PMIDs: 12456012, 15875012
Pfam: PF00005

3.A.1.211.8  AbcA12 Keratinocyte lipid transporter. Transports lipids in lamellar granules to the apical surface of granular layer keratinocytes. Extracellular lipids, including ceramide, are thought to be essential for skin barrier function. ABCA12 mutations underlie the three main types of autosomal recessive congenital ichthyoses: harlequin ichthyosis, lamellar ichthyosis and congenital ichthyosiform erythroderma. ABCA12 mutations lead to defective lipid transport via lamellar granules in the keratinocytes, resulting in malformation of the epidermal lipid barrier and ichthyosis phenotypes. Lipid transport by ABCA12 is indispensable for intact differentiation of keratinocytes (Akiyama, 2011).
Example: AbcA12 of Mus musculus (B9EKF0) [Animals]
Substrates: ceramide, lipid
Protein: Drc1 (B9EKF0) - Dynein regulatory complex protein 1 - Mus musculus (Mouse)
PMIDs: 15489334

3.A.1.211.9  ABCA5. Mediates cholesterol efflux to HDL3 (Voloshyna and Reiss, 2011).
Example: ABCA5 of Homo sapiens (Q8WWZ7) [Animals]
Substrates: cholesterol
Protein: ABCA5 (Q8WWZ7) - Cholesterol transporter ABCA5 - Homo sapiens (Human) - 15 TMS - Lysosome membrane / Multi-pass membrane protein
PMIDs: 12504089, 14702039, 11572484
Pfam: PF00005

3.A.1.211.10  ABCA7. Regulates cellular efflux of phospholipids but not cholesterol, to apo A-1 (Voloshyna and Reiss, 2011).
Example: ABCA7 of Homo sapiens (Q8IZY2) [Animals]
Substrates: phospholipid, ceramide
Protein: ABCA7 (Q8IZY2) - Phospholipid-transporting ATPase ABCA7 - Homo sapiens (Human) - 13 TMS - Cell membrane / Multi-pass membrane protein
PMIDs: 10873640, 11095984, 11355874, 11435699, 15057824, 14592415, 12917409, 12925201, 14570867, 12111378
Pfam: PF00005

3.A.1.211.11  AOH1; ABCA1 transporter. Substrates unknown.
Example: ABCA1 of Arabidopsis thaliana 3.A.1.212: The Mitochondrial Peptide Exporter (MPE) Family (ABCB) [Plants]
Protein: ABCA1 (Q84M24) - ABC transporter A family member 1 - Arabidopsis thaliana (Mouse-ear cress) - 15 TMS - Membrane / Multi-pass membrane protein

3.A.1.211.12  ABCA12 transporter of 917 aas.
Example: Eukaryota Viridiplantae ABCA12 of Arabidopsis thaliana
Protein: ABCA12 (Q9FLT8) - ABC transporter A family member 12 - Arabidopsis thaliana (Mouse-ear cress) - 7 TMS - Membrane / Multi-pass membrane protein

3.A.1.211.13  ABCA12 keratinocyte lipid transporter of 2595 aas (Shimizu et al. 2014). Functions in epidermal lipid barrier formation and keratinocyte differentiation (Akiyama 2013). Defects cause a form of autosomal recessive congenital ichthyosis, a disorder of keratinization with abnormal differentiation and desquamation of the epidermis, resulting in abnormal skin scaling over the whole body. The main skin phenotypes are lamellar ichthyosis (LI) and non-bullous congenital ichthyosiform erythroderma (NCIE) (Akiyama 2013). ABCA12 plays a role in lipid transport from the Golgi apparatus to lamellar granule in human granular layer keratinocytes (Sakai et al. 2007). ABCA12‑associated mutations or alterations in expression exhibit causative or contributive effects to the development of keratinized dermatoses, including KP and NC (Liu et al. 2018).
Example: Eukaryota Metazoa ABCA12 of Homo sapiens
Substrates: lipid
Protein: ABCA12 (Q86UK0) - Glucosylceramide transporter ABCA12 - Homo sapiens (Human) - 13 TMS - Membrane / Multi-pass membrane protein

3.A.1.211.14  cAMP-dependent and sulfonylurea-sensitive anion transporter, ABCA1 of 2261 aas. Key gatekeeper influencing and possibly catalyzing intracellular phospholipid and cholesterol transport (Orlowski et al. 2007). Interacts with the MEGF10 protein. 95% identical to the mouse orthologue, 3.A.1.211.1. Cholesterol efflux from THP-1 macrophages decreases in the presence of plasma obtained from humans and rats with mild hyperbilirubinemia. A direct effect of unconjugated bilirubin on cholesterol efflux was demonstrated and is associated with decreased ABCA1 protein expression (Wang et al. 2017). The cryoEM struction (4.1 Å) revealed that the two transmembrane domains contact each other through a narrow interface in the intracellular leaflet of the membrane, and two extracellular domains of ABCA1 enclose an elongated hydrophobic tunnel. Structural mapping of dozens of disease-related mutations allowed potential interpretation of their diverse pathogenic mechanisms. Structural-based analyses suggested a plausible ""lateral access"" mechanism for ABCA1-mediated lipid export that may be distinct from the conventional alternating-access paradigm. AbcA1 acts in concert with ABCB1, ABCG2 and ABCG4 to efflux amyloid-β peptide (Aβ) from the brain across the blood-brain barrier (BBB) (Kuai et al. 2018). One substrate of systems ABCA1, ABCB1 and ABCC1 is arsenate, where ABCC1 is most effective while ABCA1 and ABCB1 are less effective (Zhou et al. 2018). ABCA1 transports lipids and cholesterol onto apolipoprotein E (APOE( (Castranio et al. 2018). Cholesterol binding to the ABCA1 may interfere with ATP binding in both nucleotide-binding domains of the ABCA1 structure (Dergunov et al. 2018).
Example: Eukaryota Metazoa ABCA1 of Homo sapiens
Substrates: anion, amyloid-beta, phospholipid, cholesterol
Protein: ABCA1 (O95477) - Phospholipid-transporting ATPase ABCA1 - Homo sapiens (Human) - 15 TMS - Membrane / Multi-pass membrane protein
Structures: 5XJY

3.A.1.211.15  ATP-binding cassette sub-family A member 6, ABCA6 of 1617 aas. This transporter may play a role in macrophage lipid homeostasis. It is up-regulated during monocyte differentiation into macrophages but down-regulated by cholesterol loading of macrophages (Sakamoto et al. 2019).
Example: Eukaryota Metazoa ABCA6 of Homo sapiens
Substrates: lipid
Protein: ABCA6 (Q8N139) - ATP-binding cassette sub-family A member 6 - Homo sapiens (Human) - 15 TMS - Membrane / Multi-pass membrane protein

3.A.1.211.16  ATP-binding cassette sub-family A member 9, ABCA9 of 1624 aas. May play a role in monocyte differentiation and lipid homeostasis. Expressed in fetal tissues with highest expression in fetal heart and kidney. Up-regulated during monocyte differentiation into macrophages. Down-regulated by cholesterol loading of macrophages (Sakamoto et al. 2019).
Example: Eukaryota Metazoa ABCA9 of Homo sapiens
Substrates: lipid
Protein: ABCA9 (Q8IUA7) - ATP-binding cassette sub-family A member 9 - Homo sapiens (Human) - 13 TMS - Membrane / Multi-pass membrane protein

3.A.1.211.17  ATP-binding cassette sub-family A member 10, ABCA10 of 1543 aas. May play a role in macrophage lipid homeostasis. Highly expressed in skeletal muscle, heart, brain and gastrointestinal tract. Down-regulated by cholesterol loading of macrophages (Sakamoto et al. 2019).
Example: Eukaryota Metazoa ABCA10 of Homo sapiens
Substrates: lipid
Protein: ABCA10 (Q8WWZ4) - ATP-binding cassette sub-family A member 10 - Homo sapiens (Human) - 14 TMS - Membrane / Multi-pass membrane protein

3.A.1.211.18  ATP-binding cassette sub-family A member 13, ABCA13, of 5058 aas. Expressed in testis, bone marrow and trachea (Sakamoto et al. 2019).
Example: Eukaryota Metazoa ABCA13 of Homo sapiens
Protein: ABCA13 (Q86UQ4) - ATP-binding cassette sub-family A member 13 - Homo sapiens (Human) - 13 TMS - Membrane / Multi-pass membrane protein

3.A.1.211.19  ABC transporter A family member 2, ABCA2 or ABCA.2 of 1621 aas. Eukaryota Dictyosteliida ABCA2 of Dictyostelium discoideum
Protein: abcA2 (Q8T6J5) - ABC transporter A family member 2 - Dictyostelium discoideum (Social amoeba) - 15 TMS - Membrane / Multi-pass membrane protein

3.A.1.211.20  ABCA9 of 950 aas with an M-C domain order. Transports fatty acids and acyl CoA derivatives (Lefèvre and Boutry 2018).
Example: Eukaryota Viridiplantae ABCA9 of Arabidopsis thaliana (Mouse-ear cress)
Substrates: acyl-CoA, fatty acid
Protein: ABCA9 (Q9FLT5) - ABC transporter A family member 9 - Arabidopsis thaliana (Mouse-ear cress) - 7 TMS - Endoplasmic reticulum membrane / Multi-pass membrane protein

3.A.1.211.21  Putative ATP-binding cassette transporter pf 1384 aas and 14 TMSs in a 1 + 6 + 1 + 6 arrangement (Greiner et al. 2018).
Example: Viruses Poxviridae ABC exporter of Amsacta moorei entomopoxvirus
Protein: NP_064912.1 - putative ATP-binding cassette transporter - Amsacta moorei entomopoxvirus - 15 TMS

3.A.1.211.22  Putative ATP-binding cassette transporterof 1506 aas and 19 TMSs in an MCMC domain arrangement.
Example: Viruses Poxviridae ABC exporter of Anomala cuprea entomopoxvirus
Protein: YP_009001498.1 - putative ATP-binding cassette transporter - Anomala cuprea entomopoxvirus - 13 TMS

3.A.1.211.23  ATP-binding cassette sub-family A member 3-like isoform X1of 1571 aas and 13 or 14
Example: Eukaryota Metazoa ABC exporter of Onthophagus taurus
Protein: XP_022911124.1 - ATP-binding cassette sub-family A member 3-like isoform X1 - Onthophagus taurus - 13 TMS

3.A.1.211.24  ABCF3 or ABC50 of 712 aas and 0 TMSs. ABC50 plays a key role in translation initiation and has functions that are distinct from those of other non-membrane ABC proteins (Paytubi et al. 2009).
Example: Eukaryota Metazoa ABCF3 of Caenorhabditis elegans
Protein: abcf-3 (Q20306) - ABC transporter, class F - Caenorhabditis elegans

3.A.1.211.25  ABC protein, OptrA, of 619 aas and 0 TMSs, having the domain order of C-C. It is not involved in the export of drugs (oxazolidinones and phenicols)out of the cell and may confer ribosomal protection (Wang et al. 2018).
Example: Bacteria Firmicutes OptrA of Enterococcus faecalis 3.A.1.212: The Mitochondrial Peptide Exporter (MPE) Family (ABCB) [.]
Protein: ANC59923.1 - OptrA - Enterococcus faecalis

3.A.1.211.26  ABCA17 or ABCAH or 1733 aas and 12 TMSs in a MCMC domain arrangement. ABCA17 mRNA is expressed exclusively in the testis, ABCA17 mRNA is expressed in germ cells, mainly spermatocytes, in the seminiferous tubule. It is localized in the endoplasmic reticulum, and intracellular esterified lipids, including cholesteryl esters, fatty acid esters and triacylglycerols, were decreased in cells stably expressing ABCA17. Thus, ABCA17 may play a role in regulating the lipid composition in sperm (Ban et al. 2005).
Example: Eukaryota Metazoa, Chordata ABCA17 of Mus musculus
Substrates: fatty acid ester, cholesteryl ester, triglyceride
Protein: Abca17 (E9PX95) - ATP-binding cassette sub-family A member 17 - Mus musculus (Mouse) - 13 TMS - Endoplasmic reticulum membrane / Multi-pass membrane protein

3.A.1.211.27  ABC A-type transporter of 1878 aas and 7 or 8 TMSs in a 1 + 6 + 1 TMS arrangement. The differentially expressed genes in early cystic development are associated with ATP-dependent transmembrane transporters (Bai et al. 2020).
Example: Eukaryota Metazoa, Platyhelminthes ABC transporter of Echinococcus granulosus (tape worm)
Protein: CDS20850 - CDS20850.1 ATP binding cassette sub family A - Echinococcus granulosus - 7 TMS

3.A.1.211.28  ABC efflux pump, ABCI3, of 3133 aas and 14 TMSs in a 1 + 6 + 1 + 6 TMS arrangement.
Example: Eukaryota Apicomplexa ABCI3 of Plasmodium falciparum
Protein: ABCI3 (O97278) - ABC transporter I family member 1, putative - Plasmodium falciparum (isolate 3D7) - 11 TMS

3.A.1.211.29  ABC transporter, CED7, of 1704 aas and 13 TMSs. It as well as CED-6/GULP and components of the clathrin-mediated endocytosis machinery act redundantly to correctly display CED-1 on the cell membrane in Caenorhabditis elegans. Further, CED-6 and CED-7 impact other cellular processes than engulfment of apoptotic cells (Harders et al. 2024).
Example: Eukaryota Metazoa, Nematoda CED7 of Caenorhabditis elegans 3.A.1.212: The Mitochondrial Peptide Exporter (MPE) Family (ABCB)
Protein: ced-7 (P34358) - ABC transporter ced-7 - Caenorhabditis elegans - 13 TMS - Membrane / Multi-pass membrane protein
Pfam: PF00005

Subfamily 3.A.1.212: The Mitochondrial Peptide Exporter (MPE) Family (ABCB)

3.A.1.212.1  The mitochondrial peptide exporter, Mdl1p (exports peptides of 6-21 amino acyl residues from the mitochondrial matrix as well as degradation products of misassembled respiratory chain complexes) (Janas et al., 2003; van der Does et al., 2006; Gompf et al., 2007). A leaderless Mdl1p targets to the ER membrane instead of to the mitochondria (Gompf et al., 2007).YeastMdl1p of Saccharomyces cerevisiae (P33310)
Substrates: peptide
Protein: MDL1 (P33310) - ATP-dependent permease MDL1, mitochondrial - Saccharomyces cerevisiae (strain ATCC 204508 / S288c) (Baker's yeast) - 8 TMS - Mitochondrion inner membrane / Multi-pass membrane protein
PMIDs: 7912468, 9169871, 11251115, 14562095, 14562106, 14576278
Pfam: PF00664, PF00005

3.A.1.212.2  ABC mitochondrial peptide/MDR half transporter, MdlB. High copy number suppressor of ATM1 [iron-sulfur cluster transporter (3.A.1.210.1)]BacteriaMd1B of Saccharomyces cerevisiae (M-C) (P33311)
Substrates: peptide, drug
Protein: MDL2 (P33311) - ATP-dependent permease MDL2, mitochondrial - Saccharomyces cerevisiae (strain ATCC 204508 / S288c) (Baker's yeast) - 5 TMS - Mitochondrion inner membrane / Multi-pass membrane protein
PMIDs: 7912468, 9169875, 17322287, 11251115, 12748633, 14562095, 14562106, 14576278
Pfam: PF00664, PF00005

3.A.1.212.3  ABC-type MDR2 of 802 aas and 6 TMSs. Exports many drugs including antifungal agents (Martins et al. 2016).
Example: MDR of Trichophyton tonsurans (Scalp ringworm fungus)
Protein: F2RYR3 - ABC multidrug transporter Mdr2 - Trichophyton tonsurans (strain CBS 112818) (Scalp ringworm fungus) - 6 TMS

3.A.1.212.4  Mitochondrial inner membrane ABC transporter of 805 aas and 6 TMSs near the N-terminus of the protein, MDL1. Mdl1 is involved in conidial germination, virulence, and resistance to anilinopyrimidine fungicides in Botrytis cinerea (Fan et al. 2023).
Example: Eukaryota Fungi, Ascomycota Bc-Mdl1 of Botrytis cinerea
Substrates: fungicide
Protein: UJU85526 - UJU85526.1 mitochondrial inner membrane ABC transporter - Botrytis cinerea - 6 TMS